AlaRS (UniProt A0A2Q9, BMDBP01735)

Organism: Bos taurus
Type: enzyme
General function: Translation, ribosomal structure and biogenesis

Associated metabolites:
trans-Aconitic acid